(S)-3-O-geranylgeranylglyceryl phosphate (cpd15881) in ModelSEED biochemistry

formula C23H39O6P, charge -2, mass 442.0

BiGG gggp

Formed in:
- Glycerol-3-phosphate + Geranylgeranyl diphosphate <=> PPi + (S)-3-O-geranylgeranylglyceryl phosphate (rxn10532)
Consumed in:
- Geranylgeranyl diphosphate + (S)-3-O-geranylgeranylglyceryl phosphate <=> PPi + digeranylgeranylglyceryl phosphate (rxn10485)
- 3-hydroxy-geranylgeranyl diphosphate + (S)-3-O-geranylgeranylglyceryl phosphate <=> PPi + 2-O-(3'-hydroxy)geranyl-3-O-geranyl-sn-glycerol (rxn10486)